MNXR96932: Chondroitin sulfate C transport, golgi to extracellular

Reaction: Chondroitin sulfate C (GalNAc6S-GlcA) proteoglycan (MNXM7172) [side 1] = Chondroitin sulfate C (GalNAc6S-GlcA) proteoglycan (MNXM7172) [side 2]
Mass and charge balanced. Transport between compartments.
Compounds:
- Chondroitin sulfate C (GalNAc6S-GlcA) proteoglycan (MNXM7172; biggM:cspg_c)

The same reaction in each source database:
- BiGG CSPG_Ct (Chondroitin sulfate C transport, golgi to extracellular): Chondroitin sulfate C (GalNAc6S-GlcA) proteoglycan [extracellular] = Chondroitin sulfate C (GalNAc6S-GlcA) proteoglycan [Golgi]
- BiGG CSPG_Ctly (Chondroitin sulfate C transport, extracellular to lysosome): Chondroitin sulfate C (GalNAc6S-GlcA) proteoglycan [lysosome] = Chondroitin sulfate C (GalNAc6S-GlcA) proteoglycan [extracellular]
- BiGG EX_cspg_c_e (Chondroitin sulfate C (GalNAc6S-GlcA) proteoglycan exchange): Chondroitin sulfate C (GalNAc6S-GlcA) proteoglycan [model boundary] = Chondroitin sulfate C (GalNAc6S-GlcA) proteoglycan [extracellular]
